# RbsR regulon

Organism: Shewanella pealeana ATCC 700345
Source: RegPrecise 3
Regulator type: Transcription factor
Regulation mode: repressor
Size: 6 genes in 1 operons
Method: comparative genomics reconstruction; positions are relative to the first gene's start codon

Regulated operons:
Operon rbsD-rbsA-rbsC-rbsB-rbsK-rbsR
  Sites: ATATCGAAACGTTTCGATTA at -126 (score 6.2); TTATCGAAACGTTTCGATCG at -93 (score 6.3)
  rbsD (Spea_0514): D-ribose pyranase (D-ribose mutarotase) (EC 5.5.1.n1)
  rbsA (Spea_0515): Ribose ABC transport system, ATP-binding protein RbsA (TC 3.A.1.2.1)
  rbsC (Spea_0516): Ribose ABC transport system, permease protein RbsC (TC 3.A.1.2.1)
  rbsB (Spea_0517): Ribose ABC transport system, periplasmic ribose-binding protein RbsB (TC 3.A.1.2.1)
  rbsK (Spea_0518): Ribokinase (EC 2.7.1.15)
  rbsR (Spea_0519): Transcriptional repressor of ribose utilization, LacI family

Biological process: Ribose utilization
Effector: Ribose
Regulator family: LacI
Regulator locus tag: Spea_0519
Regulog: RbsR - Shewanellaceae
